succinate to cytochrome bd oxidase electron transfer (MetaCyc pathway; reactions matched in BKMS-react)

- ubiquinol oxidase (non-electrogenic) (EC 1.10.3.11) [Arabidopsis thaliana AOX1A, AOX1B, AOX1C, AOX2, AOX3, AOX4];  (EC 1.11.1); peroxidase (EC 1.11.1.7) [Homo sapiens EPX, LPO; Mus musculus Epx, Lpo; Arabidopsis thaliana PER10, PER11, PER12, PER13, PER14, PER15, PER16, PER17, PER18, PER19, PER1, PER20]; ubiquinol oxidase (H+-transporting) (EC 7.1.1.3) [Escherichia coli K-12 appB, appC, cyoB]; menaquinol oxidase (H+-transporting) (EC 7.1.1.5); quinol oxidase (electrogenic, proton-motive force generating) (EC 7.1.1.7) [Escherichia coli K-12 cydA, cydB, cydX; Bacillus subtilis subsp. subtilis str. 168 cydA, cydB]: 2 ubiquinol + O2 + n H+[side 1] = 2 ubiquinone + 2 H2O + n H+[side 2]
   note: natural substrates
   ids: MetaCyc RXN-19778,RXN-21817,RXN-6883,RXN0-5266,RXN0-5268; BRENDA BR49581,BS424473,BS442059
- succinate dehydrogenase (EC 1.3.5.1) [Homo sapiens SDHA, SDHB; Mus musculus Sdha, Sdhb; Saccharomyces cerevisiae S288C SDH1, SDH2, YJL045W; Escherichia coli K-12 frdA, frdB, sdhA, sdhB; Arabidopsis thaliana SDH1-1, SDH1-2, SDH2-1, SDH2-2, SDH2-3; Bacillus subtilis subsp. subtilis str. 168 sdhA, sdhB]: succinate + ubiquinone = fumarate + ubiquinol
   note: natural substrates
   ids: MetaCyc SUCCINATE-DEHYDROGENASE-UBIQUINONE-RXN; SABIO-RK 11395,11396,258; BRENDA BS258746,BS406705
Gene names in square brackets are Swiss-Prot proteins with that EC number.